alvocidib
Oryctolagus cuniculus, Comparative Toxicogenomics Database, MeSH C077990

Interactions in context:
- Adenosine Monophosphate affects the susceptibility to [alvocidib inhibits the reaction [[PYGM protein results in increased reduction of sodium arsenate] which results in increased chemical synthesis of arsenite]] (PMID 17693424)
- Adenosine Monophosphate inhibits the reaction [alvocidib results in decreased activity of PYGM protein] (PMID 11368340)
- alvocidib binds to and affects the activity of PYGM protein modified form (PMID 11368340)
- alvocidib binds to and results in decreased activity of PYGM protein (PMID 11368340)
- alvocidib inhibits the reaction [[PYGM protein results in increased reduction of sodium arsenate] which results in increased chemical synthesis of arsenite] (PMID 17693424)
- Glucose results in increased susceptibility to [alvocidib inhibits the reaction [[PYGM protein results in increased reduction of sodium arsenate] which results in increased chemical synthesis of arsenite]] (PMID 17693424)
- PYGM protein binds to alvocidib (PMID 11368340)
